MNXR135408: 10-Formyltetrahydrofolyl L-glutamate:L-glutamate gamma-ligase (ADP-forming)

Reaction: 4 H(+) (MNXM1) + ADP (MNXM40333) + 10-formyl-tetrahydrofolate tri-L-glutamate (MNXM723237) + phosphate (MNXM9) = (6R)-10-Formyltetrahydropteroyldiglutamate (MNXM33047) + ATP (MNXM3) + L-glutamate (MNXM741173)
Mass and charge balanced.
EC numbers: 6.3.2.17 (tetrahydrofolate synthase)

The same reaction in each source database:
- ModelSEED rxn06882 (10-Formyltetrahydrofolyl L-glutamate:L-glutamate gamma-ligase (ADP-forming); (ADP-forming); 10-Formyltetrahydrofolyl L-glutamate:L-glutamate gamma-ligase; 10-Formyltetrahydrofolyl L-glutamate:L-glutamate gamma-ligase(ADP-forming); 10-formyltetrahydropteroyldiglutamate:L-glutamate gamma-ligase (ADP-forming); R05197_c): ATP + L-Glutamate + 10-Formyl-THF-L-glutamate = ADP + Phosphate + H+ + 10-Formyl-THF-polyglutamate
- ModelSEED rxn14377 (10-Formyltetrahydrofolyl L-glutamate:L-glutamate gamma-ligase (ADP-forming); (ADP-forming); 10-Formyltetrahydrofolyl L-glutamate:L-glutamate gamma-ligase; 10-Formyltetrahydrofolyl L-glutamate:L-glutamate gamma-ligase(ADP-forming); 10-formyltetrahydropteroyldiglutamate:L-glutamate gamma-ligase (ADP-forming); R05197): ATP + L-Glutamate + 10-Formyl-THF-L-glutamate = ADP + Phosphate + H+ + 10-Formyl-THF-polyglutamate
